Text mining of the figure suggests these Homo sapiens genes: ATF6, EIF2A, ATF4

Caption: The role of unfolded protein response (UPR) in cell survival upon induction of ER stress. GRP78 is normally associated with PERK, IRE1, and ATF6. GRP78 disassociates from these molecules and binds to unfolded proteins as they accumulate, keeping them sequestered in the ER. Recruitment of GRP78 away from these molecules leads to their activation. PERK dimerizes and auto-phosphorylates upon removal of GRP78. It then phosphorylates eIF2α, which leads to inhibition of translation for most proteins, while UPR specific translation increases. One of those molecules upregulated is ATF4, which functions as a transcription factor and promotes the expression of proteins important in stress response. Upon release of GRP78, ATF6 travels to the Golgi where it is cleaved by S1P and S2P, resulting in a fragment that is active in promoting gene transcription. IRE1 dimerizes and auto phosphorylates as well upon removal of GRP78. It then can splice Xbp-1 mRNA, allowing for the production of a transcription factor that works in tandem with ATF6 to promote genes involved in protein folding and degradation. IRE1 activates the regulated IRE1-dependent decay (RIDD) pathway which results in the degradation of mRNAs, which reduces the load in the ER. All of these pathways promote cell survival.
Paper: Stressed: The Unfolded Protein Response in T Cell Development, Activation, and Function. Kyeorda Kemp, et al. Int J Mol Sci. 2019 Apr;20(7):1792. PMC6479341, F1
Pathway figure: The role of unfolded protein response (UPR) in cell survival upon induction of ER stress
